A KEGG ortholog group

Pathways:
EGFR tyrosine kinase inhibitor resistance (map01521)
Endocrine resistance (map01522)
Platinum drug resistance (map01524)
MAPK signaling pathway (map04010)
ErbB signaling pathway (map04012)
Ras signaling pathway (map04014)
Rap1 signaling pathway (map04015)
cGMP-PKG signaling pathway (map04022)
cAMP signaling pathway (map04024)
Chemokine signaling pathway (map04062)
HIF-1 signaling pathway (map04066)
FoxO signaling pathway (map04068)
Sphingolipid signaling pathway (map04071)
Phospholipase D signaling pathway (map04072)
Autophagy - animal (map04140)
mTOR signaling pathway (map04150)
PI3K-Akt signaling pathway (map04151)
AMPK signaling pathway (map04152)
Apoptosis (map04210)
Longevity regulating pathway (map04211)
Longevity regulating pathway - worm (map04212)
Longevity regulating pathway - multiple species (map04213)
Cellular senescence (map04218)
Adrenergic signaling in cardiomyocytes (map04261)
VEGF signaling pathway (map04370)
Apelin signaling pathway (map04371)
Osteoclast differentiation (map04380)
Focal adhesion (map04510)
IgSF CAM signaling (map04517)
Integrin signaling (map04518)
Signaling pathways regulating pluripotency of stem cells (map04550)
Platelet activation (map04611)
Neutrophil extracellular trap formation (map04613)
Toll-like receptor signaling pathway (map04620)
C-type lectin receptor signaling pathway (map04625)
JAK-STAT signaling pathway (map04630)
T cell receptor signaling pathway (map04660)
B cell receptor signaling pathway (map04662)
Fc epsilon RI signaling pathway (map04664)
Fc gamma R-mediated phagocytosis (map04666)
TNF signaling pathway (map04668)
Neurotrophin signaling pathway (map04722)
Cholinergic synapse (map04725)
Dopaminergic synapse (map04728)
Regulation of actin cytoskeleton (map04810)
map04900 (map04900)
Insulin signaling pathway (map04910)
Progesterone-mediated oocyte maturation (map04914)
Estrogen signaling pathway (map04915)
Prolactin signaling pathway (map04917)
Thyroid hormone signaling pathway (map04919)
Adipocytokine signaling pathway (map04920)
Glucagon signaling pathway (map04922)
Regulation of lipolysis in adipocytes (map04923)
Relaxin signaling pathway (map04926)
GnRH secretion (map04929)
Insulin resistance (map04931)
Non-alcoholic fatty liver disease (map04932)
AGE-RAGE signaling pathway in diabetic complications (map04933)
Growth hormone synthesis, secretion and action (map04935)
Alcoholic liver disease (map04936)
Carbohydrate digestion and absorption (map04973)
Alzheimer disease (map05010)
Spinocerebellar ataxia (map05017)
Shigellosis (map05131)
Salmonella infection (map05132)
Yersinia infection (map05135)
Chagas disease (map05142)
Toxoplasmosis (map05145)
Tuberculosis (map05152)
Hepatitis C (map05160)
Hepatitis B (map05161)
Measles (map05162)
Human cytomegalovirus infection (map05163)
Influenza A (map05164)
Human papillomavirus infection (map05165)
Human T-cell leukemia virus 1 infection (map05166)
Kaposi sarcoma-associated herpesvirus infection (map05167)
Herpes simplex virus 1 infection (map05168)
Epstein-Barr virus infection (map05169)
Human immunodeficiency virus 1 infection (map05170)
Pathways in cancer (map05200)
Proteoglycans in cancer (map05205)
Chemical carcinogenesis - receptor activation (map05207)
Chemical carcinogenesis - reactive oxygen species (map05208)
Colorectal cancer (map05210)
Renal cell carcinoma (map05211)
Pancreatic cancer (map05212)
Endometrial cancer (map05213)
Glioma (map05214)
Prostate cancer (map05215)
Melanoma (map05218)
Chronic myeloid leukemia (map05220)
Acute myeloid leukemia (map05221)
Small cell lung cancer (map05222)
Non-small cell lung cancer (map05223)
Breast cancer (map05224)
Hepatocellular carcinoma (map05225)
Gastric cancer (map05226)
Central carbon metabolism in cancer (map05230)
Choline metabolism in cancer (map05231)
PD-L1 expression and PD-1 checkpoint pathway in cancer (map05235)
Diabetic cardiomyopathy (map05415)
Lipid and atherosclerosis (map05417)
Fluid shear stress and atherosclerosis (map05418)

Diseases:
Colorectal cancer (H00020)
Ovarian cancer (H00027)
Type 2 diabetes mellitus (H00409)
Familial partial lipodystrophy (H00420)
Cowden syndrome (H01222)
Meningioma (H01556)
Schizophrenia (H01649)
Megalencephaly-polymicrogyria-polydactyly-hydrocephalus syndrome (H01885)
Hypoinsulinemic hypoglycemia with hemihypertrophy (H01909)
Proteus syndrome (H02119)

Functional classification:
KEGG Orthology (KO) > Brite Hierarchies > Protein families: metabolism > Protein kinases
Enzymes > 2. Transferases > 2.7  Transferring phosphorus-containing groups > 2.7.11  Protein-serine/threonine kinases > 2.7.11.1  non-specific serine/threonine protein kinase
Protein kinases > Serine/threonine kinases: AGC group > AKT/PKB family

Name of this ortholog: RAC serine/threonine-protein kinase
KEGG ortholog K04456
Symbol: AKT
EC: 2.7.11.1

Genes in model organisms:
Homo sapiens (human): AKT3, AKT1, AKT2
Mus musculus (house mouse): Akt1, Akt2, Akt3
Drosophila melanogaster (fruit fly): Akt
Caenorhabditis elegans (nematode): akt-1, akt-2
Rattus norvegicus (rat): Akt1, Akt2, Akt3
Danio rerio (zebrafish): akt3b, akt1, akt2, akt2l, akt3a

References:
Jones PF et al. Molecular cloning and identification of a serine/threonine protein kinase of the second-messenger subfamily. Proc Natl Acad Sci U S A 88:4171-5 (1991) PMID:1851997
Cheng JQ et al. AKT2, a putative oncogene encoding a member of a subfamily of protein-serine/threonine kinases, is amplified in human ovarian carcinomas. Proc Natl Acad Sci U S A 89:9267-71 (1992) PMID:1409633
